Subunit: MAPKAPK2
Organism: Homo sapiens

Complexes listed under this subunit:
- MAPKAPK2 x2 [PDB; PDB:3wi6, PDB:2pzy, PDB:2jbp, PDB:1kwp, PDB:3gok, PDB:1nxk, PDB:3a2c, PDB:8xu4]